Organism: Mus musculus
Source: CORUM 5.0

Subunits:
- Aplnr
- Zbp1

Complex: Aplnr-Zbp1 complex